Organism: Streptomyces griseus subsp. griseus (strain JCM 4626 / CBS 651.72 / NBRC 13350 / KCC S-0626 / ISP 5235)

Sub-pathway: 5-aminolevulinate from L-glutamyl-tRNA(Glu)
Step 2 of 2: Glutamate-1-semialdehyde 2,1-aminomutase, gene hemL (SGR_4192), UniProt B1VTD1, EC 5.4.3.8
  (S)-4-amino-5-oxopentanoate = 5-aminolevulinate [RHEA:14265]
  Cofactors: pyridoxal 5'-phosphate
  Location: Cytoplasm
  Evidence for the pathway: by sequence model

Sub-pathway: coproporphyrinogen-III from 5-aminolevulinate
Step 4 of 4: Uroporphyrinogen decarboxylase, gene hemE (SGR_1473), UniProt B1VWH6, EC 4.1.1.37
  uroporphyrinogen III + 4 H(+) = coproporphyrinogen III + 4 CO2 [RHEA:19865]
  Location: Cytoplasm
  Evidence for the pathway: by sequence model

Pathway: protoporphyrin-IX biosynthesis (porphyrin-containing compound metabolism) in Streptomyces griseus subsp. griseus (strain JCM 4626 / CBS 651.72 / NBRC 13350 / KCC S-0626 / ISP 5235).
